MNXR192622: 3-sn-phosphatidate phosphohydrolase

Reaction: N-Acylsphingosine (MNXM1105908) + phosphate (MNXM9) = an N-acylsphing-4-enine 1-phosphate (MNXM741442) + H2O (WATER)
Not balanced or not checked.
Compounds:
- N-Acylsphingosine (MNXM1105908; keggC:C00195), C19H36NO3*, charge 0, SMILES [*]C(=O)N[C@@H](CO)[C@H](O)/C=C/CCCCCCCCCCCCC
- phosphate (MNXM9; chebi:43474), HO4P, charge -2, SMILES [H]OP(=O)([O-])[O-]
- an N-acylsphing-4-enine 1-phosphate (MNXM741442; chebi:57674), C19H35NO6P*, charge -2, SMILES [*]C(=O)N[C@@H](COP(=O)([O-])[O-])[C@H](O)/C=C/CCCCCCCCCCCCC
- H2O (WATER; mnx:WATER), H2O, charge 0, SMILES [H]O[H]
EC numbers: 3.1.3.-; 3.1.3.4 (phosphatidate phosphatase)

The same reaction in each source database:
- KEGG R06522 (3-sn-phosphatidate phosphohydrolase): Ceramide 1-phosphate + H2O <=> N-Acylsphingosine + Orthophosphate
